Defective ALG8 causes CDG-1h

Organism: Homo sapiens
Source: Reactome R-HSA-4724325

The probable dolichyl pyrophosphate Glc1Man9GlcNAc2 alpha-1,3-glucosyltransferase (ALG8) (Stanchi et al. 2001, Chantret et al. 2003) normally adds the second glucose moiety to the lipid-linked oligosaccharide precursor (LLO aka N-glycan precursor) which is required for subsequent N-glycosylation of proteins. Defects in ALG8 can cause congenital disorder of glycosylation 1h (ALG8-CDG, CDG-1h; MIM:608104), a multisystem disorder characterised by under-glycosylated serum glycoproteins (Chantret et al. 2003, Schollen et al. 2004). ALG8 deficiency is accompanied by an accumulation of the N-glycan precursor (Glc)1 (GlcNAc)2 (Man)9 (PP-Dol)1. CDG type 1 diseases result in a wide variety of clinical features, such as defects in the nervous system development, psychomotor retardation, dysmorphic features, hypotonia, coagulation disorders, and immunodeficiency.
Evidence (PubMed): 11124703, 15235028, 12480927

Parent pathway: Diseases associated with N-glycosylation of proteins

Steps:

Reaction 1: Defective ALG8 does not add glucose to the N-glycan precursor
Failed reaction: it does not take place, and no products form. Normal inputs: (Glc)1 (GlcNAc)2 (Man)9 (PP-Dol)1 + DbGP
Location: lumenal side of endoplasmic reticulum membrane
Defective catalyst: ALG8 mutants [endoplasmic reticulum membrane], lacking its normal dolichyl-phosphate-glucose-glycolipid alpha-glucosyltransferase activity (EC 2.4.1)
The probable dolichyl pyrophosphate Glc1Man9GlcNAc2 alpha-1,3-glucosyltransferase (ALG8) (Chantret et al. 2003) normally adds the second glucose moiety to the lipid-linked oligosaccharide precursor (LLO aka N-glycan precursor) which is required for subsequent N-glycosylation of proteins. Defects in ALG8 can cause congenital disorder of glycosylation 1h (ALG8-CDG, CDG-1h; MIM:608104), a multisystem disorder characterised by under-glycosylated serum glycoproteins (Chantret et al. 2003, Schollen et al. 2004). ALG8 deficiency is accompanied by an accumulation of the N-glycan precursor (Glc)1 (GlcNAc)2 (Man)9 (PP-Dol)1. Mutations that can cause ALG8-CDG include T47P, G275D, V133Sfs*3 and T138Kfs*19 (Chantret et al. 2003, Schollen et al. 2004).
Where:
  (Glc)1 (GlcNAc)2 (Man)9 (PP-Dol)1 = alpha-Gal-(1->3)-alpha-Glc-(1->3)-alpha-Man-(1->2)-alpha-Man-(1->2)-alpha-Man-(1->3)-[alpha-Man-(1->2)-alpha-Man-(1->3)-[alpha-Man-(1->2)-alpha-Man-(1->6)]-alpha-Man-(1->6)]-beta-Man-(1->4)-beta-GlcNAc-(1->4)-alpha-GlcNAc(PP-Dol)
  DbGP = dolichyl beta-D-glucosyl phosphate(1-)
  ALG8 mutants = any of ALG8 G275D, ALG8 T138Kfs*19, ALG8 T47P, ALG8 V133Sfs*3
  ALG8 T138Kfs*19: with Replacement of residues 138 to 155 by KKSQNLFCRYYFCGTSGY
  ALG8 V133Sfs*3: with Replacement of residues 133 to 134 by SG
Evidence (PubMed): 15235028, 12480927

Participating genes (1): ALG8